PI3K-AKT-mTOR signaling pathways in glioblastoma
Inhibiting 4EBP1 in glioblastoma. Qi Wen Fan, et al. Clin Cancer Res. ;24(1):14-21. PMC5754225, Figure 1

PI3K-AKT-mTOR signaling pathways in glioblastoma. S6K negatively affects the insulin-PI3K-AKT pathway as displayed. This axis is activated in response to mTOR blockade (not shown). Note that our earlier work demonstrates that canonical upstream signaling from AKT to mTOR is not operative in glioblastoma. Activated AKT is able to phosphorylate TSC2 without blocking mTOR, suggesting that the miswiring may occur at the level of TSC1 or RHEB as displayed. RTK: Receptor tyrosine kinase; PI3K: phosphoinositide 3-kinase; IRS1: insulin receptor substrate 1; PTEN: phosphatase and tensin homolog; PDK1: phosphoinositide-dependent kinase 1; TSC1 and TSC2: tuberous sclerosis protein 1 and 2; RHEB: ras homolog enriched in brain; mTORC1: mTOR complex 1; mTORC2: mTOR complex2; S6K: S6 kinase; RPS6: ribosomal protein S6; eIF4E: eukaryotic initiation factor 4E; 4EBP1: elF4E-binding protein; SGK1: glucocorticoid-induced protein kinase 1; PKCα: protein kinase Cα.

Text mining of the figure suggests these Homo sapiens genes: PDK1, IRS1, PTEN, TSC1, RHEB, TSC2, MTOR, RICTOR, SGK1, RPS6
